Drug: Xeruborbactam (USAN/INN)
KEGG drug D12959

Properties:
Formula: C10H8BFO4
Exact mass: 222.0500
Mol weight: 221.98

Efficacy:
Antibacterial, beta-Lactamase inhibitor

Targets:
beta-lactamases

Class:
Antibacterial
DG01479  beta-Lactamase inhibitor

Classification:
Drug groups > Antibacterial > DG01479  beta-Lactamase inhibitor > DG03323  Xeruborbactam
Antimicrobials > Antibacterials > Cell wall biosynthesis inhibitor, beta-lactam > beta-Lactamase inhibitor

Comment:
Treatment of Gram-negative bacterial infection
Chemical structure group: DG03323

Cross-references:
CAS: 2170834-63-4
PubChem: 503268979
